FAM83
Organism: Homo sapiens
Source: UniProt family, family

Members (8):
FAM83A, FAM83B, FAM83C, FAM83D, FAM83E, FAM83F, FAM83G, FAM83H